Caption: Model for 4456dh activity in fungal cells. Trehalose biosynthesis in Cryptococcus and Candida is initiated by Tps1, which converts G6P and UDPG into T6P. In the second step of the trehalose biosynthesis pathway, T6P is dephosphorylated by Tps2, and trehalose is generated. As shown, Tps1 from C. neoformans forms a homotetramer (31). 4456dh binds the exposed substrate-binding pockets of Tps1. Additionally, 4456dh may have an additional target that is likely another glycosyltransferase in some fungal organisms
Paper: Inhibitors of trehalose-6-phosphate synthase activity in fungal pathogens compromise thermal tolerance pathways. Yi Miao, et al. mBio. 2025 Oct;16(10). PMC12505902, F6
Pathway figure: 4456dh activity in fungal cells
